Organism: Homo sapiens
Source: DisGeNet, disease

Members (2):
DNMT3B, SMCHD1

Category: FACIOSCAPULOHUMERAL MUSCULAR DYSTROPHY 1B